NAD(+) biosynthesis in Lacticaseibacillus paracasei (strain ATCC 334 / BCRC 17002 / CCUG 31169 / CIP 107868 / KCTC 3260 / NRRL B-441) (Lactobacillus paracasei)

Class: Cofactor biosynthesis

Sub-pathway: NAD(+) from deamido-NAD(+) (ammonia route)
Step 1 of 1: NH(3)-dependent NAD(+) synthetase, gene nadE (LSEI_1804), UniProt Q037P8, EC 6.3.1.5
  deamido-NAD(+) + NH4(+) + ATP = AMP + diphosphate + NAD(+) + H(+) [RHEA:21188]
  Evidence for the pathway: by sequence model
